# Convallamaroside
KEGG compound C08892

Properties
Formula: C57H94O27
Exact mass: 1210.5982
Mol weight: 1211.34

Classification
Phytochemical compounds > Terpenoids > Steroids > Furostan
Glycosides > O-glycosides > Saponins > Steroid

Cross-references
CAS: 52591-05-6
PubChem: 11085
ChEBI: 3864
KNApSAcK: C00003569
J-GLOBAL: J9.684I
